Type: protein
Organism: Homo sapiens

Curated causal relations that act on it:
ITCH (E3 ubiquitin-protein ligase Itchy homolog) up-regulates the activity of [this protein] by binding.
  Evidence (PMID 18246070; Homo sapiens, T-lymphocyte, leukemia cell): Here we demonstrate that the regulatory molecule tax1bp1 recruited the e3 ligase itch to a20 via two 'ppxy' motifs. Itch was essential for the termination of tumor necrosis factor receptor signaling by controlling a20-mediated recruitment and inactivation of rip1. (abstract)

TAX1BP1 (Tax1-binding protein 1) up-regulates the activity of [this protein] by binding.
  Evidence (PMID 10435631; Homo sapiens, T-lymphocyte, leukemia cell): Tx1bp1 appears to be a novel a20-binding protein which mediate the anti-apoptotic activity of a20; tax1bp1 phosphorylation was pivotal for cytokine-dependent interactions among tax1bp1, a20, itch and rnf11 and downregulation of signaling by the transcription factor nf-Kb.

Regulated entity: TNFAIP3
Identifier: P21580
Protein name: Tumor necrosis factor alpha-induced protein 3